Cell Envelope Biosynthesis in Geobacter sulfurreducens PCA
Subsystem of Published model iJS747, a genome-scale metabolic model of Geobacter sulfurreducens PCA. It holds 30 reactions and 28 genes.
The model file names no subsystems; reactions are grouped by the subsystem or pathway that their identifiers have in BiGG, VMH, KEGG or MetaCyc, so a group may be only a fragment of its pathway.

1. acyl-[acyl-carrier-protein] synthetase (n-C14:0), EC 6.2.1.20
   ACP + atp + ttdca → amp + myrsACP + ppi  (cytoplasm)
   Genes: GSU3029

2. acyl-[acyl-carrier-protein] synthetase  (n-C14:1), EC 6.2.1.20
   ACP + atp + ttdcea → amp + ppi + tdeACP  (cytoplasm)
   Genes: GSU3029

3. acyl-[acyl-carrier-protein] synthetase  (n-C16:0), EC 6.2.1.20
   ACP + atp + hdca → amp + palmACP + ppi  (cytoplasm)
   Genes: GSU3029

4. acyl-[acyl-carrier-protein] synthetase  (n-C16:1)
   ACP + atp + hdcea → amp + hdeACP + ppi  (cytoplasm)
   Genes: GSU3029

5. acyl-[acyl-carrier-protein] synthetase  (n-C18:1)
   ACP + atp + ocdcea → amp + octeACP + ppi  (cytoplasm)
   Genes: GSU3029

6. glucosamine-1-phosphate N-acetyltransferase, EC 2.3.1.157, 2.3.1.4
   accoa + gam1p → acgam1p + coa + h  (cytoplasm)
   Genes: GSU0271

7. UDP-N-acetylglucosamine diphosphorylase, EC 2.7.7.23
   acgam1p + h + utp → ppi + uacgam  (cytoplasm)
   Genes: GSU0271

8. UDP-N-acetylglucosamine 2-epimerase, EC 5.1.3.14
   uacgam ⇌ uacmam  (cytoplasm)
   Genes: GSU2245 or GSU2243

9. UDP-N-acetyl-D-mannosamine oxidoreductase, EC 1.1.1.336
   h2o + 2 nad + uacmam → 3 h + 2 nadh + uacmamu  (cytoplasm)
   Genes: GSU1942 or GSU1854

10. UDP-N-acetylglucosamine 1-carboxyvinyltransferase, EC 2.5.1.7
   pep + uacgam → pi + uaccg  (cytoplasm)
   Genes: GSU3102

11. UDP-N-acetylenolpyruvoylglucosamine reductase, EC 1.3.1.98
   h + nadph + uaccg → nadp + uamr  (cytoplasm)
   Genes: GSU3067

12. UDP-N-acetylmuramoyl-L-alanine synthetase, EC 6.3.2.8
   ala-L + atp + uamr → adp + h + pi + uama  (cytoplasm)
   Genes: GSU3068

13. UDP-N-acetylmuramoyl-L-alanyl-D-glutamate synthetase, EC 6.3.2.9
   atp + glu-D + uama → adp + h + pi + uamag  (cytoplasm)
   Genes: GSU3071

14. UDP-N-acetylmuramoyl-L-alanyl-D-glutamyl-meso-2,6-diaminopimelate synthetase, EC 6.3.2.13
   26dap-M + atp + uamag → adp + h + pi + ugmd  (cytoplasm)
   Genes: GSU3074

15. UDP-N-acetylmuramoyl-L-alanyl-D-glutamyl-meso-2,6-diaminopimeloyl-D-alanyl-D-alanine synthetase, EC 6.3.2.10
   alaala + atp + ugmd → adp + h + pi + ugmda  (cytoplasm)
   Genes: GSU3073

16. phospho-N-acetylmuramoyl-pentapeptide-transferase (meso-2,6-diaminopimelate), EC 2.7.8.13
   udcpp + ugmda → uagmda + ump  (cytoplasm)
   Genes: GSU3072

17. UDP-N-acetylglucosamine-N-acetylmuramyl-(pentapeptide)pyrophosphoryl-undecaprenol N-acetylglucosamine transferase, EC 2.4.1.227
   uacgam + uagmda → h + uaagmda + udp  (cytoplasm)
   Genes: GSU3069

18. glucose-1-phosphate thymidylyltransferase
   dttp + g1p + h → dtdpglc + ppi  (cytoplasm)
   Genes: GSU2083

19. dTDPglucose 4,6-dehydratase, EC 4.2.1.46
   dtdpglc → dtdpddg + h2o  (cytoplasm)
   Genes: GSU2241 or GSU1815 or GSU2366

20. GDP-4-dehydro-6-deoxy-D-mannose epimerase, EC 5
   gdpddm ⇌ gdpofuc  (cytoplasm)
   Genes: GSU0627

21. GDP-4-oxo-L-fucose reductase, EC 1.1.1.271
   gdpofuc + h + nadph → gdpfuc + nadp  (cytoplasm)
   Genes: GSU0627

22. glutamine-fructose-6-phosphate transaminase, EC 2.6.1.16
   f6p + gln-L → gam6p + glu-L  (cytoplasm)
   Genes: GSU0270

23. phosphoglucosamine mutase, EC 5.4.2.10
   gam1p ⇌ gam6p  (cytoplasm)
   Genes: GSU1805

24. glutamate racemase, EC 5.1.1.3
   glu-D ⇌ glu-L  (cytoplasm)
   Genes: GSU2923

25. mannose-1-phosphate guanylyltransferase (GDP), EC 2.7.7.22
   gdp + h + man1p → gdpman + pi  (cytoplasm)
   Genes: GSU1202

26. myo-inositol 1-phosphatase, EC 3.1.3.25
   h2o + mi1p-D → inost + pi  (cytoplasm)
   Genes: GSU0942

27. Poly glutamate synthesis Reaction
   atp + glu-D → adp + h + pi + polglu  (cytoplasm)
   Genes: GSU0036

28. dTDP-4-dehydrorhamnose reductase, EC 1.1.1.133
   dtdp6dm + nadp ⇌ dtdpddm + h + nadph  (cytoplasm)
   Genes: GSU2365

29. undecaprenyl-diphosphatase
   h2o + udcpdp → h + pi + udcpp  (cytoplasm)
   Genes: GSU0387

30. UDPglucose 6-dehydrogenase, EC 1.1.1.22
   h2o + 2 nad + udpg ⇌ 3 h + 2 nadh + udpglcur  (cytoplasm)
   Genes: GSU1816

Genes: GSU3029, GSU0271, GSU2083, GSU0627, GSU0270, GSU2923, GSU1202, GSU0942, GSU3072, GSU1805, GSU0036, GSU2365, GSU2241, GSU1815, GSU2366, GSU3074, GSU1942, GSU1854, GSU2245, GSU2243, GSU3102, GSU3069, GSU3071, GSU3068, GSU3067, GSU0387, GSU1816, GSU3073